The proposed signaling pathway of regulating oxidative damage related to gene expression associated with the PFOA-induced autophagy signaling pathway in C
Effects of Perfluorooctanoic Acid on the Associated Genes Expression of Autophagy Signaling Pathway of Carassius auratus Lymphocytes in vitro. Juan Tang, et al. Front Physiol. 2018;9:1748. PMC6290059, F9

The proposed signaling pathway of regulating oxidative damage related to gene expression associated with the PFOA-induced autophagy signaling pathway in C. auratus lymphocytes.
